ABC-type cystine transporter
Rhea reaction RHEA:62576

Enzyme classification: EC 7.4.2.12, ABC-type cystine transporter
Equation: L-cystine(out) + ATP + H2O = L-cystine(in) + ADP + phosphate + H(+)
Left side:
- L-cystine [L-cystine zwitterion] (outside): CHEBI:35491; formula C6H12N2O4S2, charge 0; SMILES [NH3+][C@@H](CSSC[C@H]([NH3+])C(=O)[O-])C(=O)[O-]
- ATP [ATP(4−)]: CHEBI:30616; formula C10H12N5O13P3, charge -4; SMILES Nc1ncnc2c1ncn2[C@@H]1O[C@H](COP(=O)([O-])OP(=O)([O-])OP(=O)([O-])[O-])[C@@H](O)[C@H]1O
- H2O [water]: CHEBI:15377; formula H2O, charge 0; SMILES O
Right side:
- L-cystine [L-cystine zwitterion] (inside): CHEBI:35491; formula C6H12N2O4S2, charge 0; SMILES [NH3+][C@@H](CSSC[C@H]([NH3+])C(=O)[O-])C(=O)[O-]
- ADP [ADP(3−)]: CHEBI:456216; formula C10H12N5O10P2, charge -3; SMILES Nc1ncnc2c1ncn2[C@@H]1O[C@H](COP(=O)([O-])OP(=O)([O-])[O-])[C@@H](O)[C@H]1O
- phosphate [hydrogenphosphate]: CHEBI:43474; formula HO4P, charge -2; SMILES O=P([O-])([O-])O
- H(+) [hydron]: CHEBI:15378; formula H, charge 1; SMILES [H+]
Reaction SMILES (left to right): [NH3+][C@@H](CSSC[C@H]([NH3+])C(=O)[O-])C(=O)[O-].NC1=NC=NC2=C1N=CN2[C@@H]1O[C@H](COP(=O)([O-])OP(=O)([O-])OP(=O)([O-])[O-])[C@@H](O)[C@H]1O.[H]O[H]>>[NH3+][C@@H](CSSC[C@H]([NH3+])C(=O)[O-])C(=O)[O-].NC1=NC=NC2=C1N=CN2[C@@H]1O[C@H](COP(=O)([O-])OP(=O)([O-])[O-])[C@@H](O)[C@H]1O.O=P([O-])([O-])O.[H+]
Status: approved, transport across a membrane, chemically balanced.
Cross-references: EcoCyc TRANS-RXN0-593; MetaCyc TRANS-RXN0-593

Enzymes curated in Swiss-Prot (1 proteins, 1 organisms):
- Escherichia coli (strain K12): tcyN, L-cystine transport system ATP-binding protein TcyN (P37774; curator inference; PMID:26350134)

Literature: PMID:26350134, PMID:4564569
